Evaluating the Metabolic Basis of Alpha-Gal A mRNA Therapy for Fabry Disease
Evaluating the Metabolic Basis of α-Gal A mRNA Therapy for Fabry Disease. Zhendong Zhang, et al. Biology (Basel). 2024 Feb;13(2). PMC10886685, F6

The effect of intravenous injection of α-Gal A mRNA on plasma metabolic pathways in Fabry model mice
